L-tryptophan biosynthesis in Laribacter hongkongensis (strain HLHK9)

Class: Amino-acid biosynthesis

Sub-pathway: L-tryptophan from chorismate
Step 2 of 5: Anthranilate phosphoribosyltransferase, gene trpD (LHK_01494), UniProt C1D7P3, EC 2.4.2.18
  N-(5-phospho-beta-D-ribosyl)anthranilate + diphosphate = 5-phospho-alpha-D-ribose 1-diphosphate + anthranilate [RHEA:11768]
  Cofactors: Mg(2+)
  Evidence for the pathway: by sequence model
Step 4 of 5: Indole-3-glycerol phosphate synthase, gene trpC (LHK_01448), UniProt C1D7J7, EC 4.1.1.48
  1-(2-carboxyphenylamino)-1-deoxy-D-ribulose 5-phosphate + H(+) = (1S,2R)-1-C-(indol-3-yl)glycerol 3-phosphate + CO2 + H2O [RHEA:23476]
  Evidence for the pathway: by sequence model
Step 5 of 5: Tryptophan synthase alpha chain, gene trpA (LHK_01252), UniProt C1D702, EC 4.2.1.20
  (1S,2R)-1-C-(indol-3-yl)glycerol 3-phosphate + L-serine = D-glyceraldehyde 3-phosphate + L-tryptophan + H2O [RHEA:10532]
  Evidence for the pathway: by sequence model
